Tetradecanoylphorbol Acetate (part 11 of 18)
Oryctolagus cuniculus, Comparative Toxicogenomics Database, MeSH D013755

- [Tetradecanoylphorbol Acetate co-treated with Ionomycin] results in increased expression of NEIL3 mRNA (PMID 25613284)
- [Tetradecanoylphorbol Acetate co-treated with Ionomycin] affects the expression of NEK2 mRNA (PMID 25613284)
- [Tetradecanoylphorbol Acetate co-treated with Ionomycin] results in increased expression of NEK3 mRNA (PMID 25613284)
- [Tetradecanoylphorbol Acetate co-treated with Ionomycin] results in increased expression of NEK6 mRNA (PMID 25613284)
- [Tetradecanoylphorbol Acetate co-treated with Ionomycin] results in decreased expression of NEK8 mRNA (PMID 25613284)
- [Tetradecanoylphorbol Acetate co-treated with Ionomycin] results in decreased expression of NELFCD mRNA (PMID 25613284)
- [Tetradecanoylphorbol Acetate co-treated with Ionomycin] results in increased expression of NELFE mRNA (PMID 25613284)
- [Tetradecanoylphorbol Acetate co-treated with Ionomycin] affects the expression of NENF mRNA (PMID 25613284)
- [Tetradecanoylphorbol Acetate co-treated with Ionomycin] results in decreased expression of NET1 mRNA (PMID 25613284)
- [Tetradecanoylphorbol Acetate co-treated with Ionomycin] results in decreased expression of NEURL1 mRNA (PMID 25613284)
- [Tetradecanoylphorbol Acetate co-treated with Ionomycin] results in decreased expression of NFAM1 mRNA (PMID 25613284)
- [Tetradecanoylphorbol Acetate co-treated with Ionomycin] results in increased expression of NFAT5 mRNA (PMID 25613284)
- [Tetradecanoylphorbol Acetate co-treated with Ionomycin] results in increased expression of NFATC1 mRNA (PMID 25613284)
- [Tetradecanoylphorbol Acetate co-treated with Ionomycin] results in decreased expression of NFATC3 mRNA (PMID 25613284)
- [Tetradecanoylphorbol Acetate co-treated with Ionomycin] results in decreased expression of NFE2L2 mRNA (PMID 25613284)
- [Tetradecanoylphorbol Acetate co-treated with Ionomycin] results in increased expression of NFIB mRNA (PMID 25613284)
- [Tetradecanoylphorbol Acetate co-treated with Ionomycin] results in increased expression of NFIL3 mRNA (PMID 25613284)
- [Tetradecanoylphorbol Acetate co-treated with Ionomycin] results in increased expression of NFKB1 mRNA (PMID 25613284)
- [Tetradecanoylphorbol Acetate co-treated with Ionomycin] results in decreased expression of NFKBIA mRNA (PMID 25613284)
- [Tetradecanoylphorbol Acetate co-treated with Ionomycin] results in increased expression of NFKBIB mRNA (PMID 25613284)
- [Tetradecanoylphorbol Acetate co-treated with Ionomycin] results in increased expression of NFKBID mRNA (PMID 25613284)
- [Tetradecanoylphorbol Acetate co-treated with Ionomycin] results in decreased expression of NFKBIL1 mRNA (PMID 25613284)
- [Tetradecanoylphorbol Acetate co-treated with Ionomycin] affects the expression of NFKBIZ mRNA (PMID 25613284)
- [Tetradecanoylphorbol Acetate co-treated with Ionomycin] results in increased expression of NFS1 mRNA (PMID 25613284)
- [Tetradecanoylphorbol Acetate co-treated with Ionomycin] results in increased expression of NFU1 mRNA (PMID 25613284)
- [Tetradecanoylphorbol Acetate co-treated with Ionomycin] results in decreased expression of NFXL1 mRNA (PMID 25613284)
- [Tetradecanoylphorbol Acetate co-treated with Ionomycin] results in increased expression of NFYB mRNA (PMID 25613284)
- [Tetradecanoylphorbol Acetate co-treated with Ionomycin] results in increased expression of NGDN mRNA (PMID 25613284)
- [Tetradecanoylphorbol Acetate co-treated with Ionomycin] results in decreased expression of NGLY1 mRNA (PMID 25613284)
- [Tetradecanoylphorbol Acetate co-treated with Ionomycin] results in increased expression of NHERF1 mRNA (PMID 25613284)
- [Tetradecanoylphorbol Acetate co-treated with Ionomycin] results in decreased expression of NHSL1 mRNA (PMID 25613284)
- [Tetradecanoylphorbol Acetate co-treated with Ionomycin] results in decreased expression of NIBAN1 mRNA (PMID 25613284)
- [Tetradecanoylphorbol Acetate co-treated with Ionomycin] results in decreased expression of NIBAN2 mRNA (PMID 25613284)
- [Tetradecanoylphorbol Acetate co-treated with Ionomycin] results in decreased expression of NICN1 mRNA (PMID 25613284)
- [Tetradecanoylphorbol Acetate co-treated with Ionomycin] results in increased expression of NID2 mRNA (PMID 25613284)
- [Tetradecanoylphorbol Acetate co-treated with Ionomycin] results in increased expression of NIF3L1 mRNA (PMID 25613284)
- [Tetradecanoylphorbol Acetate co-treated with Ionomycin] results in decreased expression of NIN mRNA (PMID 25613284)
- [Tetradecanoylphorbol Acetate co-treated with Ionomycin] results in increased expression of NIP7 mRNA (PMID 25613284)
- [Tetradecanoylphorbol Acetate co-treated with Ionomycin] results in decreased expression of NIPAL2 mRNA (PMID 25613284)
- [Tetradecanoylphorbol Acetate co-treated with Ionomycin] results in decreased expression of NIPAL3 mRNA (PMID 25613284)
- [Tetradecanoylphorbol Acetate co-treated with Ionomycin] results in decreased expression of NIPBL mRNA (PMID 25613284)
- [Tetradecanoylphorbol Acetate co-treated with Ionomycin] results in decreased expression of NIPSNAP1 mRNA (PMID 25613284)
- [Tetradecanoylphorbol Acetate co-treated with Ionomycin] results in decreased expression of NISCH mRNA (PMID 25613284)
- [Tetradecanoylphorbol Acetate co-treated with Ionomycin] results in decreased expression of NIT1 mRNA (PMID 25613284)
- [Tetradecanoylphorbol Acetate co-treated with Ionomycin] results in decreased expression of NKIRAS1 mRNA (PMID 25613284)
- [Tetradecanoylphorbol Acetate co-treated with Ionomycin] results in increased expression of NKRF mRNA (PMID 25613284)
- [Tetradecanoylphorbol Acetate co-treated with Ionomycin] results in increased expression of NKX2-8 mRNA (PMID 25613284)
- [Tetradecanoylphorbol Acetate co-treated with Ionomycin] results in increased expression of NLE1 mRNA (PMID 25613284)
- [Tetradecanoylphorbol Acetate co-treated with Ionomycin] results in increased expression of NLN mRNA (PMID 25613284)
- [Tetradecanoylphorbol Acetate co-treated with Ionomycin] results in increased expression of NLRC5 mRNA (PMID 25613284)
- [Tetradecanoylphorbol Acetate co-treated with Ionomycin] results in decreased expression of NLRP3 mRNA (PMID 25613284)
- [Tetradecanoylphorbol Acetate co-treated with Ionomycin] results in increased expression of NMD3 mRNA (PMID 25613284)
- [Tetradecanoylphorbol Acetate co-treated with Ionomycin] results in increased expression of NME2 mRNA (PMID 25613284)
- [Tetradecanoylphorbol Acetate co-treated with Ionomycin] results in decreased expression of NMI mRNA (PMID 25613284)
- [Tetradecanoylphorbol Acetate co-treated with Ionomycin] results in increased expression of NMT2 mRNA (PMID 25613284)
- [Tetradecanoylphorbol Acetate co-treated with Ionomycin] results in increased expression of NMU mRNA (PMID 25613284)
- [Tetradecanoylphorbol Acetate co-treated with Ionomycin] results in decreased expression of NNT mRNA (PMID 25613284)
- [Tetradecanoylphorbol Acetate co-treated with Ionomycin] results in increased expression of NOB1 mRNA (PMID 25613284)
- [Tetradecanoylphorbol Acetate co-treated with Ionomycin] results in increased expression of NOC2L mRNA (PMID 25613284)
- [Tetradecanoylphorbol Acetate co-treated with Ionomycin] results in increased expression of NOC3L mRNA (PMID 25613284)
- [Tetradecanoylphorbol Acetate co-treated with Ionomycin] results in increased expression of NOC4L mRNA (PMID 25613284)
- [Tetradecanoylphorbol Acetate co-treated with Ionomycin] results in increased expression of NOCT mRNA (PMID 25613284)
- [Tetradecanoylphorbol Acetate co-treated with Ionomycin] results in increased expression of NOL10 mRNA (PMID 25613284)
- [Tetradecanoylphorbol Acetate co-treated with Ionomycin] results in increased expression of NOL11 mRNA (PMID 25613284)
- [Tetradecanoylphorbol Acetate co-treated with Ionomycin] results in increased expression of NOL12 mRNA (PMID 25613284)
- [Tetradecanoylphorbol Acetate co-treated with Ionomycin] results in increased expression of NOL7 mRNA (PMID 25613284)
- [Tetradecanoylphorbol Acetate co-treated with Ionomycin] results in increased expression of NOL9 mRNA (PMID 25613284)
- [Tetradecanoylphorbol Acetate co-treated with Ionomycin] results in increased expression of NOLC1 mRNA (PMID 25613284)
- [Tetradecanoylphorbol Acetate co-treated with Ionomycin] results in increased expression of NOM1 mRNA (PMID 25613284)
- [Tetradecanoylphorbol Acetate co-treated with Ionomycin] results in increased expression of NOP14 mRNA (PMID 25613284)
- [Tetradecanoylphorbol Acetate co-treated with Ionomycin] results in increased expression of NOP2 mRNA (PMID 25613284)
- [Tetradecanoylphorbol Acetate co-treated with Ionomycin] results in increased expression of NOP56 mRNA (PMID 25613284)
- [Tetradecanoylphorbol Acetate co-treated with Ionomycin] results in increased expression of NOP58 mRNA (PMID 25613284)
- [Tetradecanoylphorbol Acetate co-treated with Ionomycin] results in decreased expression of NOS2 mRNA (PMID 25613284)
- [Tetradecanoylphorbol Acetate co-treated with Ionomycin] results in increased expression of NOS3 mRNA (PMID 25613284)
- [Tetradecanoylphorbol Acetate co-treated with Ionomycin] results in decreased expression of NOSTRIN mRNA (PMID 25613284)
- [Tetradecanoylphorbol Acetate co-treated with Ionomycin] results in decreased expression of NOXRED1 mRNA (PMID 25613284)
- [Tetradecanoylphorbol Acetate co-treated with Ionomycin] affects the expression of NPC1 mRNA (PMID 25613284)
- [Tetradecanoylphorbol Acetate co-treated with Ionomycin] results in decreased expression of NPHP4 mRNA (PMID 25613284)
- [Tetradecanoylphorbol Acetate co-treated with Ionomycin] results in decreased expression of NPHS1 mRNA (PMID 25613284)
- [Tetradecanoylphorbol Acetate co-treated with Ionomycin] results in decreased expression of NPL mRNA (PMID 25613284)
- [Tetradecanoylphorbol Acetate co-treated with Ionomycin] results in increased expression of NPM1 mRNA (PMID 25613284)
- [Tetradecanoylphorbol Acetate co-treated with Ionomycin] results in increased expression of NPM3 mRNA (PMID 25613284)
- [Tetradecanoylphorbol Acetate co-treated with Ionomycin] results in decreased expression of NPR2 mRNA (PMID 25613284)
- [Tetradecanoylphorbol Acetate co-treated with Ionomycin] affects the expression of NPRL2 mRNA (PMID 25613284)
- [Tetradecanoylphorbol Acetate co-treated with Ionomycin] results in decreased expression of NPTN mRNA (PMID 25613284)
- [Tetradecanoylphorbol Acetate co-treated with Ionomycin] affects the expression of NQO1 mRNA (PMID 25613284)
- [Tetradecanoylphorbol Acetate co-treated with Ionomycin] results in decreased expression of NR3C1 mRNA (PMID 25613284)
- [Tetradecanoylphorbol Acetate co-treated with Ionomycin] results in increased expression of NR4A1 mRNA (PMID 25613284)
- [Tetradecanoylphorbol Acetate co-treated with Ionomycin] results in increased expression of NR4A2 mRNA (PMID 25613284)
- [Tetradecanoylphorbol Acetate co-treated with Ionomycin] results in increased expression of NR4A3 mRNA (PMID 25613284)
- [Tetradecanoylphorbol Acetate co-treated with Ionomycin] results in decreased expression of NRBP1 mRNA (PMID 25613284)
- [Tetradecanoylphorbol Acetate co-treated with Ionomycin] results in increased expression of NRCAM mRNA (PMID 25613284)
- [Tetradecanoylphorbol Acetate co-treated with Ionomycin] results in decreased expression of NRDE2 mRNA (PMID 25613284)
- [Tetradecanoylphorbol Acetate co-treated with Ionomycin] results in increased expression of NRF1 mRNA (PMID 25613284)
- [Tetradecanoylphorbol Acetate co-treated with Ionomycin] results in decreased expression of NRGN mRNA (PMID 25613284)
- [Tetradecanoylphorbol Acetate co-treated with Ionomycin] results in decreased expression of NRIP1 mRNA (PMID 25613284)
- [Tetradecanoylphorbol Acetate co-treated with Ionomycin] results in decreased expression of NRM mRNA (PMID 25613284)
- [Tetradecanoylphorbol Acetate co-treated with Ionomycin] affects the expression of NRP1 mRNA (PMID 25613284)
- [Tetradecanoylphorbol Acetate co-treated with Ionomycin] results in decreased expression of NRP2 mRNA (PMID 25613284)
- [Tetradecanoylphorbol Acetate co-treated with Ionomycin] results in decreased expression of NSD1 mRNA (PMID 25613284)
- [Tetradecanoylphorbol Acetate co-treated with Ionomycin] results in increased expression of NSD2 mRNA (PMID 25613284)
- [Tetradecanoylphorbol Acetate co-treated with Ionomycin] results in decreased expression of NSD3 mRNA (PMID 25613284)
- [Tetradecanoylphorbol Acetate co-treated with Ionomycin] results in decreased expression of NSF mRNA (PMID 25613284)
- [Tetradecanoylphorbol Acetate co-treated with Ionomycin] results in increased expression of NSFL1C mRNA (PMID 25613284)
- [Tetradecanoylphorbol Acetate co-treated with Ionomycin] results in decreased expression of NSMAF mRNA (PMID 25613284)
- [Tetradecanoylphorbol Acetate co-treated with Ionomycin] results in decreased expression of NSMCE1 mRNA (PMID 25613284)
- [Tetradecanoylphorbol Acetate co-treated with Ionomycin] results in increased expression of NSMCE2 mRNA (PMID 25613284)
- [Tetradecanoylphorbol Acetate co-treated with Ionomycin] results in increased expression of NSMCE4A mRNA (PMID 25613284)
- [Tetradecanoylphorbol Acetate co-treated with Ionomycin] results in increased expression of NSUN3 mRNA (PMID 25613284)
- [Tetradecanoylphorbol Acetate co-treated with Ionomycin] results in increased expression of NSUN4 mRNA (PMID 25613284)
- [Tetradecanoylphorbol Acetate co-treated with Ionomycin] results in decreased expression of NT5C2 mRNA (PMID 25613284)
- [Tetradecanoylphorbol Acetate co-treated with Ionomycin] results in increased expression of NT5C3A mRNA (PMID 25613284)
- [Tetradecanoylphorbol Acetate co-treated with Ionomycin] results in decreased expression of NTAN1 mRNA (PMID 25613284)
- [Tetradecanoylphorbol Acetate co-treated with Ionomycin] results in decreased expression of NTN4 mRNA (PMID 25613284)
- [Tetradecanoylphorbol Acetate co-treated with Ionomycin] results in increased expression of NTPCR mRNA (PMID 25613284)
- [Tetradecanoylphorbol Acetate co-treated with Ionomycin] results in decreased expression of NUAK1 mRNA (PMID 25613284)
- [Tetradecanoylphorbol Acetate co-treated with Ionomycin] results in decreased expression of NUAK2 mRNA (PMID 25613284)
- [Tetradecanoylphorbol Acetate co-treated with Ionomycin] results in decreased expression of NUB1 mRNA (PMID 25613284)
- [Tetradecanoylphorbol Acetate co-treated with Ionomycin] results in increased expression of NUBPL mRNA (PMID 25613284)
- [Tetradecanoylphorbol Acetate co-treated with Ionomycin] results in increased expression of NUDC mRNA (PMID 25613284)
- [Tetradecanoylphorbol Acetate co-treated with Ionomycin] results in increased expression of NUDCD1 mRNA (PMID 25613284)
- [Tetradecanoylphorbol Acetate co-treated with Ionomycin] results in increased expression of NUDCD2 mRNA (PMID 25613284)
- [Tetradecanoylphorbol Acetate co-treated with Ionomycin] results in decreased expression of NUDT1 mRNA (PMID 25613284)
- [Tetradecanoylphorbol Acetate co-treated with Ionomycin] results in decreased expression of NUDT18 mRNA (PMID 25613284)
- [Tetradecanoylphorbol Acetate co-treated with Ionomycin] results in increased expression of NUDT2 mRNA (PMID 25613284)
- [Tetradecanoylphorbol Acetate co-treated with Ionomycin] results in decreased expression of NUDT3 mRNA (PMID 25613284)
- [Tetradecanoylphorbol Acetate co-treated with Ionomycin] results in increased expression of NUDT4 mRNA (PMID 25613284)
- [Tetradecanoylphorbol Acetate co-treated with Ionomycin] affects the expression of NUDT5 mRNA (PMID 25613284)
- [Tetradecanoylphorbol Acetate co-treated with Ionomycin] results in increased expression of NUDT6 mRNA (PMID 25613284)
- [Tetradecanoylphorbol Acetate co-treated with Ionomycin] results in decreased expression of NUDT9 mRNA (PMID 25613284)
- [Tetradecanoylphorbol Acetate co-treated with Ionomycin] affects the expression of NUF2 mRNA (PMID 25613284)
- [Tetradecanoylphorbol Acetate co-treated with Ionomycin] results in increased expression of NUFIP1 mRNA (PMID 25613284)
- [Tetradecanoylphorbol Acetate co-treated with Ionomycin] results in decreased expression of NUGGC mRNA (PMID 25613284)
- [Tetradecanoylphorbol Acetate co-treated with Ionomycin] results in decreased expression of NUMB mRNA (PMID 25613284)
- [Tetradecanoylphorbol Acetate co-treated with Ionomycin] results in increased expression of NUP107 mRNA (PMID 25613284)
- [Tetradecanoylphorbol Acetate co-treated with Ionomycin] results in increased expression of NUP133 mRNA (PMID 25613284)
- [Tetradecanoylphorbol Acetate co-treated with Ionomycin] results in increased expression of NUP153 mRNA (PMID 25613284)
- [Tetradecanoylphorbol Acetate co-treated with Ionomycin] results in increased expression of NUP155 mRNA (PMID 25613284)
- [Tetradecanoylphorbol Acetate co-treated with Ionomycin] results in increased expression of NUP160 mRNA (PMID 25613284)
- [Tetradecanoylphorbol Acetate co-treated with Ionomycin] results in increased expression of NUP188 mRNA (PMID 25613284)
- [Tetradecanoylphorbol Acetate co-treated with Ionomycin] results in increased expression of NUP35 mRNA (PMID 25613284)
- [Tetradecanoylphorbol Acetate co-treated with Ionomycin] results in increased expression of NUP37 mRNA (PMID 25613284)
- [Tetradecanoylphorbol Acetate co-treated with Ionomycin] results in increased expression of NUP42 mRNA (PMID 25613284)
- [Tetradecanoylphorbol Acetate co-treated with Ionomycin] results in increased expression of NUP54 mRNA (PMID 25613284)
- [Tetradecanoylphorbol Acetate co-treated with Ionomycin] results in increased expression of NUP58 mRNA (PMID 25613284)
- [Tetradecanoylphorbol Acetate co-treated with Ionomycin] results in increased expression of NUP62CL mRNA (PMID 25613284)
- [Tetradecanoylphorbol Acetate co-treated with Ionomycin] results in increased expression of NUP85 mRNA (PMID 25613284)
- [Tetradecanoylphorbol Acetate co-treated with Ionomycin] results in increased expression of NUP88 mRNA (PMID 25613284)
- [Tetradecanoylphorbol Acetate co-treated with Ionomycin] results in increased expression of NUP93 mRNA (PMID 25613284)
- [Tetradecanoylphorbol Acetate co-treated with Ionomycin] results in increased expression of NUP98 mRNA (PMID 25613284)
- [Tetradecanoylphorbol Acetate co-treated with Ionomycin] results in increased expression of NUS1 mRNA (PMID 25613284)
- [Tetradecanoylphorbol Acetate co-treated with Ionomycin] affects the expression of NUSAP1 mRNA (PMID 25613284)
- [Tetradecanoylphorbol Acetate co-treated with Ionomycin] results in decreased expression of NXF1 mRNA (PMID 25613284)
- [Tetradecanoylphorbol Acetate co-treated with Ionomycin] results in increased expression of NXT2 mRNA (PMID 25613284)
- [Tetradecanoylphorbol Acetate co-treated with Ionomycin] results in increased expression of NYAP2 mRNA (PMID 25613284)
- [Tetradecanoylphorbol Acetate co-treated with Ionomycin] results in decreased expression of OAS2 mRNA (PMID 25613284)
- [Tetradecanoylphorbol Acetate co-treated with Ionomycin] results in decreased expression of OAS3 mRNA (PMID 25613284)
- [Tetradecanoylphorbol Acetate co-treated with Ionomycin] results in increased expression of OAT mRNA (PMID 25613284)
- [Tetradecanoylphorbol Acetate co-treated with Ionomycin] results in decreased expression of OAZ1 mRNA (PMID 25613284)
- [Tetradecanoylphorbol Acetate co-treated with Ionomycin] results in increased expression of OCIAD2 mRNA (PMID 25613284)
- [Tetradecanoylphorbol Acetate co-treated with Ionomycin] results in increased expression of OCSTAMP mRNA (PMID 25613284)
- [Tetradecanoylphorbol Acetate co-treated with Ionomycin] results in increased expression of ODC1 mRNA (PMID 25613284)
- [Tetradecanoylphorbol Acetate co-treated with Ionomycin] results in increased expression of ODF2L mRNA (PMID 25613284)
- [Tetradecanoylphorbol Acetate co-treated with Ionomycin] results in decreased expression of OGA mRNA (PMID 25613284)
- [Tetradecanoylphorbol Acetate co-treated with Ionomycin] results in increased expression of OGDH mRNA (PMID 25613284)
- [Tetradecanoylphorbol Acetate co-treated with Ionomycin] results in decreased expression of OGFRL1 mRNA (PMID 25613284)
- [Tetradecanoylphorbol Acetate co-treated with Ionomycin] results in increased expression of OIP5 mRNA (PMID 25613284)
- [Tetradecanoylphorbol Acetate co-treated with Ionomycin] results in decreased expression of OLFML2B mRNA (PMID 25613284)
- [Tetradecanoylphorbol Acetate co-treated with Ionomycin] results in increased expression of OLR1 mRNA (PMID 25613284)
- [Tetradecanoylphorbol Acetate co-treated with Ionomycin] results in increased expression of OMA1 mRNA (PMID 25613284)
- [Tetradecanoylphorbol Acetate co-treated with Ionomycin] results in increased expression of ONECUT1 mRNA (PMID 25613284)
- [Tetradecanoylphorbol Acetate co-treated with Ionomycin] results in decreased expression of OPRM1 mRNA (PMID 25613284)
- [Tetradecanoylphorbol Acetate co-treated with Ionomycin] results in increased expression of OPTN mRNA (PMID 25613284)
- [Tetradecanoylphorbol Acetate co-treated with Ionomycin] results in increased expression of ORAI1 mRNA (PMID 25613284)
- [Tetradecanoylphorbol Acetate co-treated with Ionomycin] results in increased expression of ORC2 mRNA (PMID 25613284)
- [Tetradecanoylphorbol Acetate co-treated with Ionomycin] results in increased expression of ORC3 mRNA (PMID 25613284)
- [Tetradecanoylphorbol Acetate co-treated with Ionomycin] results in increased expression of ORC4 mRNA (PMID 25613284)
- [Tetradecanoylphorbol Acetate co-treated with Ionomycin] results in increased expression of ORC6 mRNA (PMID 25613284)
- [Tetradecanoylphorbol Acetate co-treated with Ionomycin] results in decreased expression of ORM1 mRNA (PMID 25613284)
- [Tetradecanoylphorbol Acetate co-treated with Ionomycin] results in decreased expression of OSBPL1A mRNA (PMID 25613284)
- [Tetradecanoylphorbol Acetate co-treated with Ionomycin] results in decreased expression of OSBPL2 mRNA (PMID 25613284)
- [Tetradecanoylphorbol Acetate co-treated with Ionomycin] results in increased expression of OSBPL3 mRNA (PMID 25613284)
- [Tetradecanoylphorbol Acetate co-treated with Ionomycin] results in decreased expression of OSBPL6 mRNA (PMID 25613284)
- [Tetradecanoylphorbol Acetate co-treated with Ionomycin] results in decreased expression of OSBPL9 mRNA (PMID 25613284)
- [Tetradecanoylphorbol Acetate co-treated with Ionomycin] results in increased expression of OSCAR mRNA (PMID 25613284)
- [Tetradecanoylphorbol Acetate co-treated with Ionomycin] results in decreased expression of OSCP1 mRNA (PMID 25613284)
- [Tetradecanoylphorbol Acetate co-treated with Ionomycin] affects the expression of OSER1 mRNA (PMID 25613284)
- [Tetradecanoylphorbol Acetate co-treated with Ionomycin] results in decreased expression of OSGIN1 mRNA (PMID 25613284)
- [Tetradecanoylphorbol Acetate co-treated with Ionomycin] results in increased expression of OSGIN2 mRNA (PMID 25613284)
- [Tetradecanoylphorbol Acetate co-treated with Ionomycin] results in increased expression of OSM mRNA (PMID 25613284)
- [Tetradecanoylphorbol Acetate co-treated with Ionomycin] results in increased expression of OSTC mRNA (PMID 25613284)
- [Tetradecanoylphorbol Acetate co-treated with Ionomycin] results in decreased expression of OSTF1 mRNA (PMID 25613284)
- [Tetradecanoylphorbol Acetate co-treated with Ionomycin] results in decreased expression of OSTM1 mRNA (PMID 25613284)
- [Tetradecanoylphorbol Acetate co-treated with Ionomycin] results in increased expression of OTC mRNA (PMID 25613284)
- [Tetradecanoylphorbol Acetate co-treated with Ionomycin] results in increased expression of OTUB2 mRNA (PMID 25613284)
- [Tetradecanoylphorbol Acetate co-treated with Ionomycin] results in increased expression of OTUD4 mRNA (PMID 25613284)
- [Tetradecanoylphorbol Acetate co-treated with Ionomycin] results in decreased expression of OTUD6A mRNA (PMID 25613284)
- [Tetradecanoylphorbol Acetate co-treated with Ionomycin] results in increased expression of OTUD6B mRNA (PMID 25613284)
- [Tetradecanoylphorbol Acetate co-treated with Ionomycin] results in decreased expression of OTULIN mRNA (PMID 25613284)
- [Tetradecanoylphorbol Acetate co-treated with Ionomycin] results in decreased expression of OTULINL mRNA (PMID 25613284)
- [Tetradecanoylphorbol Acetate co-treated with Ionomycin] results in increased expression of OVCA2 mRNA (PMID 25613284)
- [Tetradecanoylphorbol Acetate co-treated with Ionomycin] results in decreased expression of OVGP1 mRNA (PMID 25613284)
- [Tetradecanoylphorbol Acetate co-treated with Ionomycin] results in increased expression of OXCT1 mRNA (PMID 25613284)
- [Tetradecanoylphorbol Acetate co-treated with Ionomycin] results in decreased expression of OXSM mRNA (PMID 25613284)
- [Tetradecanoylphorbol Acetate co-treated with Ionomycin] results in increased expression of OXT mRNA (PMID 25613284)
- [Tetradecanoylphorbol Acetate co-treated with Ionomycin] results in decreased expression of P2RX4 mRNA (PMID 25613284)
- [Tetradecanoylphorbol Acetate co-treated with Ionomycin] results in decreased expression of P2RX7 mRNA (PMID 25613284)
- [Tetradecanoylphorbol Acetate co-treated with Ionomycin] results in decreased expression of P2RY12 mRNA (PMID 25613284)
- [Tetradecanoylphorbol Acetate co-treated with Ionomycin] results in decreased expression of P2RY13 mRNA (PMID 25613284)
- [Tetradecanoylphorbol Acetate co-treated with Ionomycin] results in decreased expression of P2RY14 mRNA (PMID 25613284)
- [Tetradecanoylphorbol Acetate co-treated with Ionomycin] results in increased expression of P4HA2 mRNA (PMID 25613284)
- [Tetradecanoylphorbol Acetate co-treated with Ionomycin] results in decreased expression of P4HTM mRNA (PMID 25613284)
- [Tetradecanoylphorbol Acetate co-treated with Ionomycin] results in increased expression of PA2G4 mRNA (PMID 25613284)
- [Tetradecanoylphorbol Acetate co-treated with Ionomycin] results in decreased expression of PABIR1 mRNA (PMID 25613284)
- [Tetradecanoylphorbol Acetate co-treated with Ionomycin] results in increased expression of PABPC4 mRNA (PMID 25613284)
- [Tetradecanoylphorbol Acetate co-treated with Ionomycin] results in increased expression of PABPN1 mRNA (PMID 25613284)
- [Tetradecanoylphorbol Acetate co-treated with Ionomycin] results in decreased expression of PACS1 mRNA (PMID 25613284)
- [Tetradecanoylphorbol Acetate co-treated with Ionomycin] results in increased expression of PADI2 mRNA (PMID 25613284)
- [Tetradecanoylphorbol Acetate co-treated with Ionomycin] results in increased expression of PAFAH1B2 mRNA (PMID 25613284)
- [Tetradecanoylphorbol Acetate co-treated with Ionomycin] affects the expression of PAFAH1B3 mRNA (PMID 25613284)
- [Tetradecanoylphorbol Acetate co-treated with Ionomycin] results in decreased expression of PAFAH2 mRNA (PMID 25613284)
- [Tetradecanoylphorbol Acetate co-treated with Ionomycin] results in decreased expression of PAGR1 mRNA (PMID 25613284)
- [Tetradecanoylphorbol Acetate co-treated with Ionomycin] results in increased expression of PAIP1 mRNA (PMID 25613284)
- [Tetradecanoylphorbol Acetate co-treated with Ionomycin] results in increased expression of PAK1IP1 mRNA (PMID 25613284)
- [Tetradecanoylphorbol Acetate co-treated with Ionomycin] results in increased expression of PAK6 mRNA (PMID 25613284)
- [Tetradecanoylphorbol Acetate co-treated with Ionomycin] results in increased expression of PALB2 mRNA (PMID 25613284)
- [Tetradecanoylphorbol Acetate co-treated with Ionomycin] results in decreased expression of PALLD mRNA (PMID 25613284)
- [Tetradecanoylphorbol Acetate co-treated with Ionomycin] results in increased expression of PALS2 mRNA (PMID 25613284)
- [Tetradecanoylphorbol Acetate co-treated with Ionomycin] results in decreased expression of PAM mRNA (PMID 25613284)
- [Tetradecanoylphorbol Acetate co-treated with Ionomycin] results in increased expression of PAM16 mRNA (PMID 25613284)
- [Tetradecanoylphorbol Acetate co-treated with Ionomycin] results in decreased expression of PAN2 mRNA (PMID 25613284)
- [Tetradecanoylphorbol Acetate co-treated with Ionomycin] results in decreased expression of PAN3 mRNA (PMID 25613284)
- [Tetradecanoylphorbol Acetate co-treated with Ionomycin] results in decreased expression of PANK2 mRNA (PMID 25613284)
- [Tetradecanoylphorbol Acetate co-treated with Ionomycin] results in decreased expression of PAOX mRNA (PMID 25613284)
- [Tetradecanoylphorbol Acetate co-treated with Ionomycin] results in decreased expression of PAPLN mRNA (PMID 25613284)
- [Tetradecanoylphorbol Acetate co-treated with Ionomycin] results in increased expression of PAPOLA mRNA (PMID 25613284)
- [Tetradecanoylphorbol Acetate co-treated with Ionomycin] results in decreased expression of PAPSS1 mRNA (PMID 25613284)
- [Tetradecanoylphorbol Acetate co-treated with Ionomycin] results in decreased expression of PAPSS2 mRNA (PMID 25613284)
- [Tetradecanoylphorbol Acetate co-treated with Ionomycin] results in decreased expression of PAQR5 mRNA (PMID 25613284)
- [Tetradecanoylphorbol Acetate co-treated with Ionomycin] results in decreased expression of PAQR7 mRNA (PMID 25613284)
- [Tetradecanoylphorbol Acetate co-treated with Ionomycin] results in decreased expression of PARD3 mRNA (PMID 25613284)
- [Tetradecanoylphorbol Acetate co-treated with Ionomycin] results in increased expression of PARL mRNA (PMID 25613284)
- [Tetradecanoylphorbol Acetate co-treated with Ionomycin] results in decreased expression of PARM1 mRNA (PMID 25613284)
- [Tetradecanoylphorbol Acetate co-treated with Ionomycin] results in decreased expression of PARN mRNA (PMID 25613284)
- [Tetradecanoylphorbol Acetate co-treated with Ionomycin] results in increased expression of PARP1 mRNA (PMID 25613284)
- [Tetradecanoylphorbol Acetate co-treated with Ionomycin] results in increased expression of PARP11 mRNA (PMID 25613284)
- [Tetradecanoylphorbol Acetate co-treated with Ionomycin] results in decreased expression of PARP12 mRNA (PMID 25613284)
